(R)-pantothenate biosynthesis in Clostridium kluyveri (strain NBRC 12016)

Class: Cofactor biosynthesis

Sub-pathway: beta-alanine from L-aspartate
Step 1 of 1: Aspartate 1-decarboxylase, gene panD (CKR_1508), UniProt B9E234, EC 4.1.1.11
  L-aspartate + H(+) = beta-alanine + CO2 [RHEA:19497]
  Cofactors: pyruvate
  Location: Cytoplasm
  Function: Catalyzes the pyruvoyl-dependent decarboxylation of aspartate to produce beta-alanine.
  Evidence for the pathway: by sequence model
